# purine deoxyribonucleosides salvage (PWY-7224)

Organism: Pseudomonas aeruginosa PAO1
Source: PAMDB

## Proteins
Nucleoside diphosphate kinase (ndk, PA3807)

## Metabolites
dATP; dGTP; dADP; dGDP; 2%27-deoxyadenosine; dAMP; ATP; 2%27-deoxyguanosine; H+; dGMP; ADP

## Reactions of these enzymes among the pathway's metabolites
1. dGDP + Adenosine triphosphate => Adenosine diphosphate + dGTP + ADP; enzyme: Nucleoside diphosphate kinase (ndk)
2. dADP + Adenosine triphosphate => Adenosine diphosphate + dATP + ADP; enzyme: Nucleoside diphosphate kinase (ndk)